Reaction: alpha-D-Glucose 1-phosphate + D-Erythronic acid <-> Phosphate + alpha-D-Glucosyl-(1->2)-D-erythronate (SABIO-RK)

Escherichia coli: glucosylglycerate phosphorylase (EC 2.4.1.352), ycjM (P76041). Source: Discovery of a Kojibiose Phosphorylase in Escherichia coli K-12 (PMID 29684280).
  alpha-D-Glucose 1-phosphate + D-Erythronic acid => alpha-D-Glucosyl-(1->2)-D-erythronate + Phosphate; rate law Michaelis-Menten; recombinant; 30 °C; concentration(unknown compound) 2.5e-09 M, concentration(D-Erythronic acid) 0 to 0.02 M, concentration(alpha-D-Glucose 1-phosphate) 0.01 M, kcat/Km(D-Erythronic acid) 8500 ± 500 M^-1 s^-1, kcat 68 ± 1 s^-1, Km(D-Erythronic acid) 0.008 ± 0.002 M